Relations of Homo sapiens PDE8A in PhosphoSitePlus, through Pathway Commons

PDE8A has its phosphorylation controlled by PRKACA [PMID 22673573, 23312004, 24719451, 27251275, 38325743].